Regulon: HrcA regulon
Species: Burkholderia pseudomallei K96243
Database: RegPrecise 3
Biological process: Heat shock response
Effector: Heat shock
Regulator family: HrcA
Regulator locus tag: BPSL2832
Regulog: HrcA - Burkholderia
Regulator type: Transcription factor
Regulation mode: repressor
Size: 3 genes in 2 operons
Method: comparative genomics reconstruction; positions are relative to the first gene's start codon

Regulated operons:
- groS-groL. Site: TTAGCACTCGCTGCACGAGAGTGCTAA at -103 (score 7.9). Genes: groS (BPSL2698): Heat shock protein 60 family co-chaperone GroES; groL (BPSL2697): Heat shock protein 60 family chaperone GroEL.
- rpoH. Site: TTAGCACTCCAGTAGACGGAGTGCTAA at -88 (score 7.2). Genes: rpoH (BPSL0504): Heat shock response RNA polymerase sigma factor RpoH (Sigma 32).
